MNXR114055: reaction in the MetaNetX namespace

Reaction: 3-[(2-aminoethyl)sulfanyl]-6-methyl-7-oxo-1-azabicyclo[3.2.0]heptane-2-carboxylic acid (MNXM147443) = (5S)-3-(2-Aminoethylsulfanyl)-7-oxo-1-azabicyclo[3.2.0]heptane-2-carboxylic acid (MNXM148115)
Not balanced or not checked.
Compounds:
- 3-[(2-aminoethyl)sulfanyl]-6-methyl-7-oxo-1-azabicyclo[3.2.0]heptane-2-carboxylic acid (MNXM147443; chebi:132290), C10H16N2O3S, charge 0, SMILES CC1C(=O)N2C1CC(SCCN)C2C(=O)O
- (5S)-3-(2-Aminoethylsulfanyl)-7-oxo-1-azabicyclo[3.2.0]heptane-2-carboxylic acid (MNXM148115; chebi:182623), C9H14N2O3S, charge 0, SMILES NCCSC1C[C@@H]2CC(=O)N2C1C(=O)O
EC numbers: 2.1.1.-

The same reaction in each source database:
- KEGG R10737: C20817 <=> C20818
